BMP and activin membrane-bound inhibitor
KEGG ortholog K10162
Symbol: BAMBI

[Pathways]
Wnt signaling pathway (map04310)
TGF-beta signaling pathway (map04350)

[Genes in model organisms]
Homo sapiens (human): BAMBI
Mus musculus (house mouse): Bambi
Rattus norvegicus (rat): Bambi
Danio rerio (zebrafish): bambib, bambia

[References]
Degen WG et al. Expression of nma, a novel gene, inversely correlates with the metastatic potential of human melanoma cell lines and xenografts. PMID:8621228
Luo X et al. Identification of BMP and activin membrane-bound inhibitor (BAMBI) as a potent negative regulator of adipogenesis and modulator of autocrine/paracrine adipogenic factors. Diabetes 61:124-36 (2012) doi:10.2337/db11-0998
